MED1 (mediator complex subunit 1)
Signalling relations curated in SPIKE. Organism: Homo sapiens.

Upstream: MIR205 inhibits (-) MED1. Luciferase activity assay [Mouillet 2010, PMID 20065103]
Upstream: ATM regulates (effect not stated) MED1 by phosphorylation [Matsuoka 2007, PMID 17525332]
Upstream: ATR regulates (effect not stated) MED1 by phosphorylation. QIN [Mu 2007, PMID 17478428]
Interacts with: BRCA1 (IP) [PMID 16713569]; THRA [PMID 16799563]; TP53 (IP) [PMID 15848166, 16713569]; HNF4A [PMID 12089346, 12101254]; AR (IP) [PMID 16713569]; MED29 (Y2H) [PMID 17145710]; MED9 (Y2H) [PMID 17145710]; MDM2 (IP) [PMID 15848166]; MED14 (Y2H) [PMID 17145710]; MED26 (Y2H) [PMID 17145710]; CDK19 (Y2H) [PMID 17145710]; NR4A1 (IP) [PMID 16713569]; RORA (IP) [PMID 16713569]; MED19 (Y2H) [PMID 17145710]; RARA (IP) [PMID 16713569, 17641689]; FADD (Y2H) [PMID 12702765]; PPARG (Y2H) [PMID 10944516, 16554032, 17145710]; CSNK2B (Y2H) [PMID 14667819]; MED10 (Y2H) [PMID 17145710]; ESR2 [PMID 11867769]